TRNA modification in Herminiimonas arsenicoxydans

Class: tRNA modification

Member: tRNA-cytidine(32) 2-sulfurtransferase, gene ttcA (HEAR3193), UniProt A4G9W3, EC 2.8.1.-
  cytidine(32) in tRNA + S-sulfanyl-L-cysteinyl-[cysteine desulfurase] + AH2 + ATP => 2-thiocytidine(32) in tRNA + L-cysteinyl-[cysteine desulfurase] + A + AMP + diphosphate + H(+) [RHEA:57048]
  Cofactors: Mg(2+), [4Fe-4S] cluster
  Location: Cytoplasm
  Function: Catalyzes the ATP-dependent 2-thiolation of cytidine in position 32 of tRNA, to form 2-thiocytidine (s(2)C32). The sulfur atoms are provided by the cysteine/cysteine desulfurase (IscS) system.
  Evidence for the pathway: by sequence model
